Reaction: ATP + D-Fructose 6-phosphate <-> ADP + D-Fructose 1,6-bisphosphate (SABIO-RK) (part 1 of 6)

Aeropyrum pernix: 6-phosphofructokinase (EC 2.7.1.11), APE_0012 (Q9YG89). Source: Sequence, expression, and characterization of the first archaeal ATP-dependent 6-phosphofructokinase, a non-allosteric enzyme related to the phosphofructokinase-B sugar kinase family, from the hyperthermophilic crenarchaeote Aeropyrum pernix (PMID 11797046).
  D-Fructose 6-phosphate + ATP => ADP + D-Fructose 1,6-bisphosphate; rate law Michaelis-Menten; recombinant; pH 6.7, 85 °C; concentration(ATP) 0.002 M, Vmax 8.334e-05 katal g^-1, concentration(D-Fructose 6-phosphate) 0.0002 to 0.005 M, Km(D-Fructose 6-phosphate) 0.00025 M
  D-Fructose 6-phosphate + ATP => ADP + D-Fructose 1,6-bisphosphate; rate law Michaelis-Menten; recombinant; pH 6.7, 85 °C; Vmax 8.334e-05 katal g^-1, concentration(D-Fructose 6-phosphate) 0.005 M, concentration(ATP) 0.002 M, Km(ATP) 0.00068 M
  D-Fructose 6-phosphate + ATP => D-Fructose 1,6-bisphosphate + ADP; inhibited by Ammonium sulfate; rate law Inhibition; recombinant; pH 6.7, 85 °C; concentration(D-Fructose 6-phosphate) 0.005 M, Ki(Ammonium sulfate) 0.05 M, concentration(ATP) 0.002 M
  D-Fructose 6-phosphate + ATP => D-Fructose 1,6-bisphosphate + ADP; inhibited by KCl; rate law Inhibition; recombinant; pH 6.7, 85 °C; concentration(ATP) 0.002 M, concentration(D-Fructose 6-phosphate) 0.005 M, Ki(KCl) 0.1 M
  D-Fructose 6-phosphate + ATP => D-Fructose 1,6-bisphosphate + ADP; inhibited by NaCl; rate law Inhibition; recombinant; pH 6.7, 85 °C; Ki(NaCl) 1 M, concentration(ATP) 0.002 M, concentration(D-Fructose 6-phosphate) 0.005 M
Amycolatopsis methanolica: 6-phosphofructokinase (EC 2.7.1.11), pfkA (Q8VU09). Source: Different physiological roles of ATP- and PP(i)-dependent phosphofructokinase isoenzymes in the methylotrophic actinomycete Amycolatopsis methanolica (PMID 11717283).
  ATP + D-Fructose 6-phosphate => D-Fructose 1,6-bisphosphate + ADP; rate law Michaelis-Menten; pH 7.5, 37 °C; concentration(D-Fructose 6-phosphate) 0.01 M, concentration(ATP) 0 to 0.0025 M, Km(ATP) 0.0006 ± 0.0001 M, Vmax 0.003 ± 6.667e-05 mol s^-1 g^-1
  D-Fructose 6-phosphate + ATP => D-Fructose 1,6-bisphosphate + ADP; inhibited by Diphosphate; rate law Michaelis-Menten; pH 7.5, 37 °C; concentration(Diphosphate) 0.001 M, concentration(D-Fructose 6-phosphate) 0.01 M, Km(ATP) 0.0009 ± 7e-05 M, Vmax 0.002167 ± 8.333e-05 mol s^-1 g^-1, concentration(ATP) 0 to 0.0025 M
  ATP + D-Fructose 6-phosphate => D-Fructose 1,6-bisphosphate + ADP; inhibited by Diphosphate; rate law Hill Cooperativity; pH 7.5, 37 °C; Vmax 0.001833 ± 8.333e-05 mol s^-1 g^-1, concentration(Diphosphate) 0.002 M, S_half(ATP) 0.001 ± 0.0001 M, concentration(ATP) 0 to 0.0025 M, Hill coefficient(ATP) 2, concentration(D-Fructose 6-phosphate) 0.01 M
  D-Fructose 6-phosphate + ATP => D-Fructose 1,6-bisphosphate + ADP; inhibited by Diphosphate; rate law Hill Cooperativity; pH 7.5, 37 °C; S_half(ATP) 0.0015 ± 0.0001 M, Vmax 0.001 ± 6.667e-05 mol s^-1 g^-1, concentration(D-Fructose 6-phosphate) 0.01 M, Hill coefficient(ATP) 2, concentration(ATP) 0 to 0.0025 M, concentration(Diphosphate) 0.004 M
  D-Fructose 6-phosphate + ATP => D-Fructose 1,6-bisphosphate + ADP; rate law Hill Cooperativity; pH 7.5, 37 °C; concentration(D-Fructose 6-phosphate) 0 to 0.025 M, Hill coefficient(D-Fructose 6-phosphate) 2, Vmax 0.002783 ± 5e-05 mol s^-1 g^-1, concentration(ATP) 0.001 M, S_half(D-Fructose 6-phosphate) 0.006 ± 0.00017 M
  D-Fructose 6-phosphate + ATP => ADP + D-Fructose 1,6-bisphosphate; inhibited by Diphosphate; rate law Hill Cooperativity; pH 7.5, 37 °C; concentration(ATP) 0.001 M, concentration(D-Fructose 6-phosphate) 0 to 0.025 M, Vmax 0.001667 ± 2e-05 mol s^-1 g^-1, S_half(D-Fructose 6-phosphate) 0.01 ± 0.001 M, Hill coefficient(D-Fructose 6-phosphate) 2, concentration(Diphosphate) 0.002 M
  D-Fructose 6-phosphate + ATP => ADP + D-Fructose 1,6-bisphosphate; inhibited by Diphosphate; rate law Hill Cooperativity; pH 7.5, 37 °C; concentration(Diphosphate) 0.004 M, Vmax 0.001333 ± 8.333e-05 mol s^-1 g^-1, S_half(D-Fructose 6-phosphate) 0.01 ± 0.0008 M, concentration(ATP) 0.001 M, Hill coefficient(D-Fructose 6-phosphate) 2, concentration(D-Fructose 6-phosphate) 0 to 0.025 M
  ATP + D-Fructose 6-phosphate => D-Fructose 1,6-bisphosphate + ADP; cofactor Mg2+; pH 7.5, 37 °C; concentration(ATP) 0.005 M, concentration(D-Fructose 6-phosphate) 0.01 M, Km(Mg2+) 2.5e-05 M
Aspergillus niger: 6-phosphofructokinase (EC 2.7.1.11), pfkA (P78985). Source: citrate inhibition-resistant form of 6-phosphofructo-1-kinase from Aspergillus niger (PMID 16820438).
  ATP + D-Fructose 6-phosphate => D-Fructose 1,6-bisphosphate + ADP; tissue mycelium; inhibited by Citrate; cofactor Mg2+; rate law Noncompetitive inhibition; pH 7.8; Ki(Citrate) 0.0015 M, concentration(Mg2+) 0.005 M, concentration(D-Fructose 6-phosphate) 0.002 to 0.006 M, concentration(ATP) 0.001 M, concentration(Citrate) 0 to 0.01 M
  ATP + D-Fructose 6-phosphate => ADP + D-Fructose 1,6-bisphosphate; tissue mycelium; inhibited by Citrate; cofactor Mg2+; rate law Noncompetitive inhibition; pH 7.8; concentration(Mg2+) 0.01 M, concentration(ATP) 0.001 M, Ki(Citrate) 0.005 M
  ATP + D-Fructose 6-phosphate => ADP + D-Fructose 1,6-bisphosphate; tissue mycelium; activated by NH4+; inhibited by Citrate; cofactor Mg2+; rate law Noncompetitive inhibition; pH 7.8; concentration(D-Fructose 6-phosphate) 0.001 to 0.004 M, Ki(Citrate) 0.0015 M, concentration(Citrate) 0 to 0.01 M, concentration(Mg2+) 0.005 M, concentration(NH4+) 0.001 M, concentration(ATP) 0.001 M
Aspergillus niger: 6-phosphofructokinase (EC 2.7.1.11), pfkA (P78985). Source: Partial purification and regulatory properties of phosphofructokinase from Aspergillus niger (PMID 6223622).
  ATP + D-Fructose 6-phosphate => ADP + D-Fructose 1,6-bisphosphate; tissue mycelium; rate law Hill Cooperativity; pH 7.8, 30 °C; concentration(D-Fructose 6-phosphate) 0 to 0.008 M, Hill coefficient(D-Fructose 6-phosphate) 4, S_half(D-Fructose 6-phosphate) 0.002 M, concentration(unknown compound) 0.0013 mg/ml, concentration(ATP) 0.0001 M
  ATP + D-Fructose 6-phosphate => D-Fructose 1,6-bisphosphate + ADP; tissue mycelium; rate law Hill Cooperativity; pH 7.8, 30 °C; S_half(D-Fructose 6-phosphate) 0.0037 M, concentration(D-Fructose 6-phosphate) 0 to 0.009 M, Hill coefficient(D-Fructose 6-phosphate) 4, concentration(unknown compound) 0.0013 mg/ml, concentration(ATP) 0.0005 M
  ATP + D-Fructose 6-phosphate => D-Fructose 1,6-bisphosphate + ADP; tissue mycelium; rate law Hill Cooperativity; pH 7.8, 30 °C; Hill coefficient(ATP) 1.3 ± 0.3, concentration(D-Fructose 6-phosphate) 0.004 M, concentration(unknown compound) 0.0013 mg/ml, concentration(ATP) 0 to 0.002 M
  ATP + D-Fructose 6-phosphate => D-Fructose 1,6-bisphosphate + ADP; tissue mycelium; rate law Michaelis-Menten; pH 7.8, 30 °C; concentration(unknown compound) 0.0013 mg/ml, concentration(ATP) 0 to 0.002 M, concentration(D-Fructose 1,6-bisphosphate) 0.004 M, Km(ATP) 8e-05 M
  D-Fructose 6-phosphate + ATP => D-Fructose 1,6-bisphosphate + ADP; tissue mycelium; inhibited by Citrate; rate law Hill Cooperativity; pH 7.8, 30 °C; Hill coefficient(D-Fructose 6-phosphate) 5, concentration(ATP) 0.0001 M, concentration(Citrate) 0.0003 M, concentration(unknown compound) 0.0013 mg/ml, S_half(D-Fructose 6-phosphate) 0.0036 M, concentration(D-Fructose 6-phosphate) 0 to 0.006 M
  ATP + D-Fructose 6-phosphate => ADP + D-Fructose 1,6-bisphosphate; tissue mycelium; inhibited by Citrate; rate law Hill Cooperativity; pH 7.8, 30 °C; concentration(unknown compound) 0.0013 mg/ml, concentration(Citrate) 0.0003 M, Hill coefficient(D-Fructose 6-phosphate) 5, S_half(D-Fructose 6-phosphate) 0.005 M, concentration(D-Fructose 6-phosphate) 0 to 0.008 M, concentration(ATP) 0.0005 M
  ATP + D-Fructose 6-phosphate => ADP + D-Fructose 1,6-bisphosphate; tissue mycelium; inhibited by Citrate; rate law Inhibition; pH 7.8, 30 °C; Ki(Citrate) 0.00025 M, concentration(unknown compound) 0.0013 mg/ml, concentration(Citrate) 0.0003 M, concentration(ATP) 0.0001 M, concentration(D-Fructose 6-phosphate) 0 to 0.006 M
  D-Fructose 6-phosphate + ATP => D-Fructose 1,6-bisphosphate + ADP; tissue mycelium; inhibited by Citrate; rate law Inhibition; pH 7.8, 30 °C; concentration(unknown compound) 0.0013 mg/ml, concentration(Citrate) 0.0003 M, concentration(D-Fructose 6-phosphate) 0 to 0.008 M, Ki(Citrate) 0.0004 M, concentration(ATP) 0.0005 M
  ATP + D-Fructose 6-phosphate => D-Fructose 1,6-bisphosphate + ADP; tissue mycelium; inhibited by Phosphoenolpyruvate; rate law Inhibition; Ki(Phosphoenolpyruvate) 0.00015 M
Bacillus licheniformis: 6-phosphofructokinase (EC 2.7.1.11), pfkA (Q65G82). Source: Phosphofructokinase from Bacillus licheniformis (PMID 6218376).
  D-Fructose 6-phosphate + ATP => ADP + D-Fructose 1,6-bisphosphate; activated by K+; Kd(K+) 0.01 M
  D-Fructose 6-phosphate + ATP => D-Fructose 1,6-bisphosphate + ADP; activated by NH4+; Kd(NH4+) 0.0005 M
  ATP + D-Fructose 6-phosphate => D-Fructose 1,6-bisphosphate + ADP; activated by K+; inhibited by Phosphoenolpyruvate; rate law Hill Cooperativity; pH 6.82, 30 °C; Hill coefficient(Phosphoenolpyruvate) 3, concentration(K+) 0.1 M, concentration(Phosphoenolpyruvate) 5e-06 to 2e-05 M
  ATP + D-Fructose 6-phosphate => D-Fructose 1,6-bisphosphate + ADP; activated by K+; inhibited by Ca2+; cofactor Mg2+; rate law Competitive inhibition; pH 6.82, 30 °C; concentration(K+) 0.1 M, concentration(Mg2+) 0.003 M, Ki(Ca2+) 0.0002 M
Bacillus macquariensis: 6-phosphofructokinase (EC 2.7.1.11), pfkA (Q59214). Source: Cloning, sequence and expression in Escherichia coli of the gene encoding phosphofructokinase from Bacillus macquariensis (PMID 8675031).
  D-Fructose 6-phosphate + ATP => ADP + D-Fructose 1,6-bisphosphate; recombinant; pH 8, 25 °C; concentration(ATP) 0.001 M, Vmax 0.002967 katal g^-1, Km(D-Fructose 6-phosphate) 8e-05 ± 3e-06 M, concentration(D-Fructose 6-phosphate) 0 to 0.002 M
Blastocladiella emersonii: 6-phosphofructokinase (EC 2.7.1.11). Source: Fructose 2,6-bisphosphate and carbohydrate metabolism during the life cycle of the aquatic fungus Blastocladiella emersonii (PMID 2161899).
  D-Fructose 6-phosphate + ATP => ADP + D-Fructose 1,6-bisphosphate; concentration(D-Fructose 6-phosphate) 0 to 0.0005 M, S_half(D-Fructose 6-phosphate) 0.0008 M
  D-Fructose 6-phosphate + ATP => ADP + D-Fructose 1,6-bisphosphate; activated by D-Fructose 2,6-bisphosphate; rate law Activation; pH 7.4, 30 °C; concentration(D-Fructose 6-phosphate) 0.0002 M, concentration(ATP) 0.001 M, Activation constant(D-Fructose 2,6-bisphosphate) 2e-06 M
  ATP + D-Fructose 6-phosphate => D-Fructose 1,6-bisphosphate + ADP; activated by AMP; rate law Activation; pH 7.4, 30 °C; Activation constant(AMP) 0.0002 M, concentration(ATP) 0.001 M, concentration(D-Fructose 6-phosphate) 0.0002 M
Bombus atratus: 6-phosphofructokinase (EC 2.7.1.11).
  D-Fructose 6-phosphate + ATP => D-Fructose 1,6-bisphosphate + ADP; rate law Michaelis-Menten; pH 8, 30 °C; concentration(ATP) 1.8e-05 to 0.00036 M, Km(D-Fructose 6-phosphate) 3.92e-05 ± 3.8e-06 M, concentration(D-Fructose 6-phosphate) 0 to 0.0002 M
  ATP + D-Fructose 6-phosphate => D-Fructose 1,6-bisphosphate + ADP; rate law Michaelis-Menten; pH 8, 30 °C; concentration(D-Fructose 6-phosphate) 1.8e-05 to 0.00036 M, concentration(ATP) 0 to 0.0004 M, Km(ATP) 3.9e-05 ± 2.2e-06 M
  ATP + D-Fructose 6-phosphate => ADP + D-Fructose 1,6-bisphosphate; rate law Hill Cooperativity; pH 7.4, 30 °C; concentration(D-Fructose 6-phosphate) 0 to 0.005 M, Hill coefficient(D-Fructose 6-phosphate) 3.3 ± 0.85, S_half(D-Fructose 6-phosphate) 0.00125 M, concentration(ATP) 0.00053 M
  D-Fructose 6-phosphate + ATP => ADP + D-Fructose 1,6-bisphosphate; rate law Hill Cooperativity; pH 7.4, 30 °C; S_half(D-Fructose 6-phosphate) 0.0015 M, concentration(ATP) 0.00266 M, Hill coefficient(D-Fructose 6-phosphate) 2.03 ± 0.61, concentration(D-Fructose 6-phosphate) 0 to 0.005 M
  ATP + D-Fructose 6-phosphate => D-Fructose 1,6-bisphosphate + ADP; rate law Hill Cooperativity; pH 7.4, 30 °C; concentration(D-Fructose 6-phosphate) 0 to 0.005 M, S_half(D-Fructose 6-phosphate) 0.00227 M, concentration(ATP) 0.00531 M, Hill coefficient(D-Fructose 6-phosphate) 1.42 ± 0.57
  D-Fructose 6-phosphate + ATP => D-Fructose 1,6-bisphosphate + ADP; rate law Hill Cooperativity; pH 7.4, 30 °C; concentration(D-Fructose 6-phosphate) 0 to 0.005 M, concentration(D-Fructose 2,6-bisphosphate) 4e-06 M, concentration(ATP) 0.00531 M, Hill coefficient(D-Fructose 6-phosphate) 1 ± 0.43, S_half(D-Fructose 6-phosphate) 0.00029 M
Bos taurus: 6-phosphofructokinase (EC 2.7.1.11). Source: Fructose 2,6-bisphosphate and the control of glycolysis in bovine spermatozoa (PMID 3009225).
  D-Fructose 6-phosphate + ATP => D-Fructose 1,6-bisphosphate + ADP; tissue epididymal sperm; activated by Fructose 2,6-bisphosphate, Phosphate, AMP; rate law Activation; pH 7.1, 22 °C; concentration(D-Fructose 6-phosphate) 0.0001 M, concentration(Phosphate) 0.005 M, Activation constant(Fructose 2,6-bisphosphate) 1.5e-07 M, concentration(AMP) 5e-05 M, concentration(Fructose 2,6-bisphosphate) 0 to 1e-05 M, concentration(ATP) 0.0025 M
  ATP + D-Fructose 6-phosphate => ADP + D-Fructose 1,6-bisphosphate; tissue epididymal sperm; Vmax 2.833e-06 mol s^-1 g^-1
Canis familiaris: 6-phosphofructokinase (EC 2.7.1.11). Source: Metabolic activity of the Sticker's lymphosarcoma (PMID 3595982).
  D-Fructose 6-phosphate + ATP => ADP + D-Fructose 1,6-bisphosphate; tissue Sticker tumor lymphocyte; cofactor Mg2+; pH 8.2; Km(D-Fructose 6-phosphate) 0.0004 M, concentration(Mg2+) 0.005 M, concentration(ATP) 0.001 M, concentration(D-Fructose 6-phosphate) 0 to 0.001 M
  ATP + D-Fructose 6-phosphate => ADP + D-Fructose 1,6-bisphosphate; tissue peripheral blood lymphocyte; cofactor Mg2+; pH 8.2; concentration(Mg2+) 0.005 M, concentration(D-Fructose 6-phosphate) 0 to 0.001 M, Km(D-Fructose 6-phosphate) 0.000312 M, concentration(ATP) 0.001 M
  ATP + D-Fructose 6-phosphate => ADP + D-Fructose 1,6-bisphosphate; tissue peripheral blood lymphocyte; cofactor Mg2+; pH 8.2; concentration(Mg2+) 0.005 M, concentration(ATP) 0.001 M, Km(D-Fructose 6-phosphate) 0.000213 M, concentration(D-Fructose 6-phosphate) 0 to 0.001 M
  D-Fructose 6-phosphate + ATP => ADP + D-Fructose 1,6-bisphosphate; tissue Sticker tumor lymphocyte; cofactor Mg2+; pH 8.2; concentration(D-Fructose 6-phosphate) 0.001 M, Km(ATP) 0.000182 M, concentration(Mg2+) 0.005 M, concentration(ATP) 0 to 0.001 M
  D-Fructose 6-phosphate + ATP => ADP + D-Fructose 1,6-bisphosphate; tissue peripheral blood lymphocyte; cofactor Mg2+; pH 8.2; Km(ATP) 0.000308 M, concentration(D-Fructose 6-phosphate) 0.001 M, concentration(Mg2+) 0.005 M, concentration(ATP) 0 to 0.001 M
  D-Fructose 6-phosphate + ATP => ADP + D-Fructose 1,6-bisphosphate; tissue peripheral blood lymphocyte; cofactor Mg2+; pH 8.2; concentration(D-Fructose 6-phosphate) 0.001 M, concentration(ATP) 0 to 0.001 M, concentration(Mg2+) 0.005 M, Km(ATP) 0.000223 M
  D-Fructose 6-phosphate + ATP => ADP + D-Fructose 1,6-bisphosphate; tissue Sticker tumor lymphocyte; cofactor Mg2+; pH 8.2; concentration(Mg2+) 0 to 0.005 M, Km(Mg2+) 0.00154 M, concentration(ATP) 0.001 M, concentration(D-Fructose 6-phosphate) 0.001 M
  ATP + D-Fructose 6-phosphate => ADP + D-Fructose 1,6-bisphosphate; tissue peripheral blood lymphocyte; cofactor Mg2+; pH 8.2; concentration(ATP) 0.001 M, concentration(Mg2+) 0 to 0.005 M, Km(Mg2+) 0.00167 M, concentration(D-Fructose 6-phosphate) 0.001 M
  ATP + D-Fructose 6-phosphate => ADP + D-Fructose 1,6-bisphosphate; tissue peripheral blood lymphocyte; cofactor Mg2+; pH 8.2; concentration(ATP) 0.001 M, Km(Mg2+) 0.00111 M, concentration(D-Fructose 6-phosphate) 0.001 M, concentration(Mg2+) 0 to 0.005 M
Chlorocebus sp.: 6-phosphofructokinase (EC 2.7.1.11). Source: Mayaro virus infection alters glucose metabolism in cultured cells through activation of the enzyme 6-phosphofructo 1-kinase (PMID 15646042).
  D-Fructose 6-phosphate + ATP => D-Fructose 1,6-bisphosphate + ADP; rate law Michaelis-Menten; pH 7.4, 37 °C; Km(D-Fructose 6-phosphate) 0.0003863 M, Vmax 7.45e-07 ± 1.463e-07 mol s^-1 g^-1, concentration(ATP) 0.0001 M, concentration(D-Fructose 6-phosphate) 0 to 0.003 M
  D-Fructose 6-phosphate + ATP => D-Fructose 1,6-bisphosphate + ADP; rate law Michaelis-Menten; pH 7.4, 37 °C; Km(D-Fructose 6-phosphate) 0.000186 M, concentration(D-Fructose 6-phosphate) 0 to 0.003 M, Vmax 1.265e-06 ± 1.217e-07 mol s^-1 g^-1, concentration(ATP) 0.0001 M
Crassostrea virginica: 6-phosphofructokinase (EC 2.7.1.11). Source: Phosphofructokinase from oyster adductor muscle (PMID 6218372).
  D-Fructose 6-phosphate + ATP => D-Fructose 1,6-bisphosphate + ADP; tissue adductor muscle; cofactor Mg2+; rate law Michaelis-Menten; pH 7.9, 24 °C; Km(D-Fructose 6-phosphate) 0.0005 M, concentration(ATP) 0.001 M, Vmax 0.002445 mol s^-1 g^-1, concentration(Mg2+) 0.01 M, concentration(D-Fructose 6-phosphate) 0.006 M
  ATP + D-Fructose 6-phosphate => D-Fructose 1,6-bisphosphate + ADP; tissue adductor muscle; cofactor Mg2+; rate law Michaelis-Menten; pH 7.9, 24 °C; concentration(ATP) 0.001 M, Km(ATP) 5e-05 M, concentration(D-Fructose 6-phosphate) 0.006 M, Vmax 0.002445 mol s^-1 g^-1, concentration(Mg2+) 0.01 M
  D-Fructose 6-phosphate + ATP => ADP + D-Fructose 1,6-bisphosphate; tissue adductor muscle; cofactor Mg2+; rate law Michaelis-Menten; pH 7.9, 24 °C; concentration(Mg2+) 0.01 M, concentration(D-Fructose 6-phosphate) 0.006 M, concentration(ATP) 0.001 M, Km(Mg2+) 1e-05 M, Vmax 0.002445 mol s^-1 g^-1
Desulfurococcus amylolyticus: 6-phosphofructokinase (EC 2.7.1.11).
  ATP + D-Fructose 6-phosphate => D-Fructose 1,6-bisphosphate + ADP; rate law Michaelis-Menten; pH 6, 85 °C; concentration(ATP) 0.0025 M, Vmax 0.0006833 mol s^-1 g^-1, concentration(D-Fructose 6-phosphate) 0 to 0.01 M, concentration(Mg2+) 0.0125 M, Km(D-Fructose 6-phosphate) 0.00117 M
  ATP + D-Fructose 6-phosphate => ADP + D-Fructose 1,6-bisphosphate; rate law Michaelis-Menten; pH 6, 50 °C; concentration(Mg2+) 0.0125 M, Km(D-Fructose 6-phosphate) 0.00057 M, concentration(D-Fructose 6-phosphate) 0 to 0.01 M, concentration(ATP) 0.0025 M
  D-Fructose 6-phosphate + ATP => ADP + D-Fructose 1,6-bisphosphate; rate law Michaelis-Menten; pH 6, 85 °C; Km(ATP) 0.00028 M, concentration(D-Fructose 6-phosphate) 0.01 M, concentration(ATP) 0 to 0.0025 M, concentration(Mg2+) 0.0125 M, Vmax 0.0006833 mol s^-1 g^-1
  ATP + D-Fructose 6-phosphate => ADP + D-Fructose 1,6-bisphosphate; rate law Michaelis-Menten; pH 6, 50 °C; concentration(ATP) 0 to 0.0025 M, concentration(Mg2+) 0.0125 M, Km(ATP) 0.0001 M, concentration(D-Fructose 6-phosphate) 0.01 M
  D-Fructose 1,6-bisphosphate + ADP => ATP + D-Fructose 6-phosphate; rate law Michaelis-Menten; pH 6, 85 °C; Km(D-Fructose 1,6-bisphosphate) 0.0167 M, concentration(Mg2+) 0.025 M, concentration(D-Fructose 1,6-bisphosphate) 0 to 0.02 M, concentration(ADP) 0.005 M, Vmax 7.5e-05 mol s^-1 g^-1
  D-Fructose 1,6-bisphosphate + ADP => ATP + D-Fructose 6-phosphate; rate law Michaelis-Menten; pH 6, 85 °C; concentration(ADP) 0 to 0.005 M, concentration(Mg2+) 0.025 M, concentration(D-Fructose 1,6-bisphosphate) 0.02 M, Vmax 7.5e-05 mol s^-1 g^-1, Km(ADP) 0.00049 M
Dictyostelium discoideum: 6-phosphofructokinase (EC 2.7.1.11), pfkA (P90521). Source: Distinct functional roles of the two terminal halves of eukaryotic phosphofructokinase (PMID 22530721).
  ATP + D-Fructose 6-phosphate => D-Fructose 1,6-bisphosphate + ADP; Hill coefficient(D-Fructose 6-phosphate) 1.1, S_half(D-Fructose 6-phosphate) 2.5e-05 M, concentration(ATP) 0.003 M, kcat 304 s^-1
  ATP + D-Fructose 6-phosphate => ADP + D-Fructose 1,6-bisphosphate; kcat 304 s^-1, concentration(D-Fructose 6-phosphate) 2.5e-05 M, Km(ATP) 1.5e-05 M
Dunaliella marina: 6-phosphofructokinase (EC 2.7.1.11). Source: Chloroplast phosphofructokinase in the green alga, Dunaliella marina: partial purification and kinetic and regulatory properties (PMID 6462110).
  D-Fructose 6-phosphate + ATP => ADP + D-Fructose 1,6-bisphosphate; inhibited by Glycerate 3-phosphate; rate law Inhibition; pH 7; Hill coefficient(D-Fructose 6-phosphate) 2.5, concentration(Glycerate 3-phosphate) 0 to 0.004 M, concentration(unknown compound) 1.8 mg/ml, concentration(ATP) 0.0005 M, concentration(D-Fructose 6-phosphate) 0.002 M, IC50(Glycerate 3-phosphate) 0.00046 M
  D-Fructose 6-phosphate + ATP => D-Fructose 1,6-bisphosphate + ADP; inhibited by 2-Phospho-D-glycerate; rate law Inhibition; pH 7; Hill coefficient(D-Fructose 6-phosphate) 2.5, concentration(ATP) 0.0005 M, IC50(2-Phospho-D-glycerate) 0.0004 M, concentration(D-Fructose 6-phosphate) 0.002 M, concentration(unknown compound) 1.8 mg/ml
  ATP + D-Fructose 6-phosphate => D-Fructose 1,6-bisphosphate + ADP; inhibited by 2-Phosphoglycolate; rate law Inhibition; pH 7; concentration(D-Fructose 6-phosphate) 0.002 M, concentration(unknown compound) 1.8 mg/ml, IC50(2-Phosphoglycolate) 0.00036 M, Hill coefficient(D-Fructose 6-phosphate) 3.1, concentration(ATP) 0.0005 M
  D-Fructose 6-phosphate + ATP => ADP + D-Fructose 1,6-bisphosphate; inhibited by Phosphoenolpyruvate; rate law Inhibition; pH 7; Hill coefficient(D-Fructose 6-phosphate) 3, concentration(ATP) 0.0005 M, IC50(Phosphoenolpyruvate) 8e-05 M, concentration(D-Fructose 6-phosphate) 0.002 M, concentration(unknown compound) 1.8 mg/ml
  ATP + D-Fructose 6-phosphate => D-Fructose 1,6-bisphosphate + ADP; rate law Substrate inhibition; pH 7; concentration(unknown compound) 1.8 mg/ml, concentration(ATP) 0.0005 M, Hill coefficient(D-Fructose 6-phosphate) 4.2, IC50(ATP) 0.00162 M, concentration(D-Fructose 6-phosphate) 0.002 M
  D-Fructose 6-phosphate + ATP => ADP + D-Fructose 1,6-bisphosphate; rate law Substrate inhibition; pH 7; concentration(unknown compound) 1.8 mg/ml, concentration(D-Fructose 6-phosphate) 0.005 M, concentration(ATP) 0.0008 to 0.004 M, IC50(ATP) 0.00229 M, Hill coefficient(D-Fructose 6-phosphate) 2.8
  ATP + D-Fructose 6-phosphate => ADP + D-Fructose 1,6-bisphosphate; inhibited by Phosphate; rate law Inhibition; pH 7; IC50(Phosphate) 0.0347 M, concentration(unknown compound) 1.8 mg/ml, concentration(D-Fructose 6-phosphate) 0.0005 M, concentration(ATP) 0.0005 M, Hill coefficient(D-Fructose 6-phosphate) 1
  D-Fructose 6-phosphate + ATP => ADP + D-Fructose 1,6-bisphosphate; activated by Phosphate; inhibited by Glycerate 3-phosphate; rate law Inhibition; pH 7; concentration(ATP) 0.0005 M, IC50(Glycerate 3-phosphate) 0.00288 M, concentration(unknown compound) 1.8 mg/ml, concentration(D-Fructose 6-phosphate) 0.002 M, Hill coefficient(D-Fructose 6-phosphate) 2.3, concentration(Phosphate) 0.005 M, concentration(Glycerate 3-phosphate) 0 to 0.004 M
  ATP + D-Fructose 6-phosphate => D-Fructose 1,6-bisphosphate + ADP; activated by Phosphate; inhibited by 2-Phospho-D-glycerate; rate law Inhibition; pH 7; IC50(2-Phospho-D-glycerate) 0.0025 M, concentration(D-Fructose 6-phosphate) 0.002 M, concentration(unknown compound) 1.8 mg/ml, concentration(Phosphate) 0.005 M, Hill coefficient(D-Fructose 6-phosphate) 2.5, concentration(ATP) 0.0005 M
  ATP + D-Fructose 6-phosphate => D-Fructose 1,6-bisphosphate + ADP; activated by Phosphate; inhibited by 2-Phosphoglycolate; rate law Inhibition; pH 7; IC50(2-Phosphoglycolate) 0.0017 M, Hill coefficient(D-Fructose 6-phosphate) 3, concentration(unknown compound) 1.8 mg/ml, concentration(Phosphate) 0.005 M, concentration(ATP) 0.0005 M, concentration(D-Fructose 6-phosphate) 0.002 M
  D-Fructose 6-phosphate + ATP => D-Fructose 1,6-bisphosphate + ADP; activated by Phosphate; inhibited by Phosphoenolpyruvate; rate law Inhibition; pH 7; concentration(ATP) 0.0005 M, Hill coefficient(D-Fructose 6-phosphate) 4.1, concentration(D-Fructose 6-phosphate) 0.002 M, concentration(Phosphate) 0.005 M, concentration(unknown compound) 1.8 mg/ml, IC50(Phosphoenolpyruvate) 0.00071 M
  ATP + D-Fructose 6-phosphate => ADP + D-Fructose 1,6-bisphosphate; inhibited by Glycerate 3-phosphate; rate law Hill Cooperativity; pH 7; S_half(D-Fructose 6-phosphate) 0.00339 M, Hill coefficient(D-Fructose 6-phosphate) 4.2, concentration(Glycerate 3-phosphate) 0.001 M, concentration(unknown compound) 1.8 mg/ml, concentration(ATP) 0.0005 M, concentration(D-Fructose 6-phosphate) 0.003 M
  D-Fructose 6-phosphate + ATP => ADP + D-Fructose 1,6-bisphosphate; rate law Hill Cooperativity; pH 7; Hill coefficient(D-Fructose 6-phosphate) 4.2, S_half(D-Fructose 6-phosphate) 0.0013 to 0.00145 M, concentration(D-Fructose 6-phosphate) 0 to 0.01 M, concentration(unknown compound) 1.8 mg/ml
  ATP + D-Fructose 6-phosphate => ADP + D-Fructose 1,6-bisphosphate; inhibited by 2-Phospho-D-glycerate; rate law Inhibition; pH 7; S_half(D-Fructose 6-phosphate) 0.004 M, concentration(unknown compound) 1.8 mg/ml, Hill coefficient(D-Fructose 6-phosphate) 5, concentration(ATP) 0.0005 M, concentration(D-Fructose 6-phosphate) 0.003 M, concentration(2-Phospho-D-glycerate) 0.001 M
  D-Fructose 6-phosphate + ATP => ADP + D-Fructose 1,6-bisphosphate; inhibited by 2-Phosphoglycolate; rate law Inhibition; pH 7; concentration(2-Phosphoglycolate) 0.001 M, concentration(unknown compound) 1.8 mg/ml, concentration(D-Fructose 6-phosphate) 0.003 M, Hill coefficient(D-Fructose 6-phosphate) 6.2, S_half(D-Fructose 6-phosphate) 0.0048 M, concentration(ATP) 0.0005 M
  ATP + D-Fructose 6-phosphate => D-Fructose 1,6-bisphosphate + ADP; inhibited by Phosphoenolpyruvate; rate law Inhibition; pH 7; concentration(Phosphoenolpyruvate) 0.001 M, concentration(unknown compound) 1.8 mg/ml, Hill coefficient(D-Fructose 6-phosphate) 11.3, concentration(ATP) 0.0005 M, concentration(D-Fructose 6-phosphate) 0 to 0.012 M, S_half(D-Fructose 6-phosphate) 0.0071 M
  ATP + D-Fructose 6-phosphate => D-Fructose 1,6-bisphosphate + ADP; activated by Phosphate; inhibited by Glycerate 3-phosphate; rate law Inhibition; pH 7; S_half(D-Fructose 6-phosphate) 0.0018 M, Hill coefficient(D-Fructose 6-phosphate) 1.45, concentration(ATP) 0.0005 M, concentration(D-Fructose 6-phosphate) 0.003 M, concentration(Phosphate) 0.005 M, concentration(Glycerate 3-phosphate) 0.001 M, concentration(unknown compound) 1.8 mg/ml
  ATP + D-Fructose 6-phosphate => ADP + D-Fructose 1,6-bisphosphate; activated by Phosphate; inhibited by 2-Phospho-D-glycerate; rate law Inhibition; pH 7; concentration(2-Phospho-D-glycerate) 0.001 M, concentration(unknown compound) 1.8 mg/ml, S_half(D-Fructose 6-phosphate) 0.00148 M, concentration(Phosphate) 0.005 M, concentration(D-Fructose 6-phosphate) 0.003 M, Hill coefficient(D-Fructose 6-phosphate) 1.7, concentration(ATP) 0.0005 M
  D-Fructose 6-phosphate + ATP => ADP + D-Fructose 1,6-bisphosphate; activated by Phosphate; inhibited by 2-Phosphoglycolate; rate law Inhibition; pH 7; concentration(unknown compound) 1.8 mg/ml, concentration(Phosphate) 0.005 M, concentration(D-Fructose 6-phosphate) 0.003 M, concentration(ATP) 0.0005 M, concentration(2-Phosphoglycolate) 0.001 M, S_half(D-Fructose 6-phosphate) 0.0019 M, Hill coefficient(D-Fructose 6-phosphate) 2.1
  D-Fructose 6-phosphate + ATP => ADP + D-Fructose 1,6-bisphosphate; activated by Phosphate; inhibited by Phosphoenolpyruvate; rate law Inhibition; pH 7; concentration(Phosphoenolpyruvate) 0.001 M, concentration(D-Fructose 6-phosphate) 0 to 0.012 M, concentration(ATP) 0.0005 M, concentration(Phosphate) 0.005 M, Hill coefficient(D-Fructose 6-phosphate) 4.4, S_half(D-Fructose 6-phosphate) 0.0034 M, concentration(unknown compound) 1.8 mg/ml
  D-Fructose 6-phosphate + ATP => ADP + D-Fructose 1,6-bisphosphate; rate law Hill Cooperativity; pH 7; Hill coefficient(D-Fructose 6-phosphate) 2, concentration(D-Fructose 6-phosphate) 0 to 0.01 M, S_half(D-Fructose 6-phosphate) 0.0025 M, concentration(unknown compound) 0.3 mg/ml
  ATP + D-Fructose 6-phosphate => D-Fructose 1,6-bisphosphate + ADP; rate law Hill Cooperativity; pH 7; S_half(ATP) 6e-05 M, Hill coefficient(D-Fructose 6-phosphate) 1, concentration(ATP) 0 to 0.0007 M, concentration(unknown compound) 1.8 mg/ml
  ATP + D-Fructose 6-phosphate => D-Fructose 1,6-bisphosphate + ADP; cofactor Mg2+; rate law Inhibition; pH 7; Hill coefficient(ATP) 2.8, concentration(ATP) 0.001 to 0.004 M, concentration(unknown compound) 1.8 mg/ml, IC50(ATP) 0.0023 M
  D-Fructose 6-phosphate + ATP => ADP + D-Fructose 1,6-bisphosphate; activated by Phosphate; rate law Activation; pH 7; Hill coefficient(D-Fructose 6-phosphate) 1.6, concentration(unknown compound) 1.8 mg/ml, concentration(D-Fructose 6-phosphate) 0 to 0.01 M, S_half(D-Fructose 6-phosphate) 0.0006 M, concentration(Phosphate) 0.005 M
Escherichia coli: 6-phosphofructokinase (EC 2.7.1.11).
  D-Fructose 6-phosphate + ATP => ADP + D-Fructose 1,6-bisphosphate; rate law Hill Cooperativity; pH 8.2, 27 °C; Hill coefficient(D-Fructose 6-phosphate) 3.8 ± 0.2, Vmax 0.0015 to 0.001833 katal g^-1, S_half(D-Fructose 6-phosphate) 0.00045 M, concentration(ATP) 0 to 0.001 M, Km(ATP) 6e-05 M, concentration(D-Fructose 6-phosphate) 0 to 0.004 M
  D-Fructose 6-phosphate + ATP => D-Fructose 1,6-bisphosphate + ADP; pH 8.2, 27 °C; concentration(ATP) 0.001 M, concentration(D-Fructose 6-phosphate) 0 to 0.004 M, Hill coefficient(D-Fructose 6-phosphate) 1.8 ± 0.1, concentration(GDP) 0.002 M
  D-Fructose 6-phosphate + ATP => ADP + D-Fructose 1,6-bisphosphate; pH 8.2, 27 °C; concentration(D-Fructose 6-phosphate) 0 to 0.004 M, concentration(ATP) 0.001 M, concentration(Phosphoenolpyruvate) 0.008 M, Hill coefficient(D-Fructose 6-phosphate) 2.3 ± 0.1
  D-Fructose 6-phosphate + ATP => ADP + D-Fructose 1,6-bisphosphate; pH 8.5, 30 °C; Vmax 0.00051 katal g^-1, Km(ATP) 0.00013 M, concentration(unknown compound) 0.0035 mg/ml, concentration(ATP) 0 to 0.001 M, Km(D-Fructose 6-phosphate) 0.00014 M, concentration(D-Fructose 6-phosphate) 0 to 0.002 M
Escherichia coli: 6-phosphofructokinase (EC 2.7.1.11). Source: Identification of residues of Escherichia coli phosphofructokinase that contribute to nucleotide binding and specificity (PMID 10194349).
  D-Fructose 6-phosphate + ATP => D-Fructose 1,6-bisphosphate + ADP; rate law Michaelis-Menten; recombinant; pH 7.2, 30 °C; Km(ATP) 0.00021 M, concentration(D-Fructose 6-phosphate) 0.001 M
  D-Fructose 6-phosphate + ATP => D-Fructose 1,6-bisphosphate + ADP; Km(ATP) 0.0096 M, concentration(D-Fructose 6-phosphate) 0.001 M
  D-Fructose 6-phosphate + ATP => D-Fructose 1,6-bisphosphate + ADP; concentration(D-Fructose 6-phosphate) 0.001 M, Km(ATP) 0.00017 M
  ATP + D-Fructose 6-phosphate => ADP + D-Fructose 1,6-bisphosphate; Km(ATP) 0.0006 M, concentration(D-Fructose 6-phosphate) 0.001 M
  D-Fructose 6-phosphate + ATP => ADP + D-Fructose 1,6-bisphosphate; concentration(D-Fructose 6-phosphate) 0.001 M, Km(ATP) 0.00038 M
  ATP + D-Fructose 6-phosphate => D-Fructose 1,6-bisphosphate + ADP; Km(ATP) 0.0131 M, concentration(D-Fructose 6-phosphate) 0.001 M
  ATP + D-Fructose 6-phosphate => D-Fructose 1,6-bisphosphate + ADP; Km(ATP) 0.00114 M, concentration(D-Fructose 6-phosphate) 0.001 M
  ATP + D-Fructose 6-phosphate => D-Fructose 1,6-bisphosphate + ADP; Km(ATP) 0.00052 M, concentration(D-Fructose 6-phosphate) 0.001 M
  ATP + D-Fructose 6-phosphate => ADP + D-Fructose 1,6-bisphosphate; concentration(D-Fructose 6-phosphate) 0.001 M, Km(ATP) 0.0022 M
  ATP + D-Fructose 6-phosphate => ADP + D-Fructose 1,6-bisphosphate; Km(ATP) 0.0045 M, concentration(D-Fructose 6-phosphate) 0.001 M
  ATP + D-Fructose 6-phosphate => D-Fructose 1,6-bisphosphate + ADP; concentration(D-Fructose 6-phosphate) 0.001 M, Km(ATP) 0.0055 M
  D-Fructose 6-phosphate + ATP => D-Fructose 1,6-bisphosphate + ADP; concentration(D-Fructose 6-phosphate) 0.001 M, Km(ATP) 0.0045 M
  ATP + D-Fructose 6-phosphate => D-Fructose 1,6-bisphosphate + ADP; Km(ATP) 0.00043 M, concentration(D-Fructose 6-phosphate) 0.001 M
  D-Fructose 6-phosphate + ATP => ADP + D-Fructose 1,6-bisphosphate; Km(ATP) 0.00169 M, concentration(D-Fructose 6-phosphate) 0.001 M
  ATP + D-Fructose 6-phosphate => ADP + D-Fructose 1,6-bisphosphate; recombinant; pH 7.2, 30 °C; concentration(ATP) 0.002 M, Km(D-Fructose 6-phosphate) 0.000107 M
  ATP + D-Fructose 6-phosphate => D-Fructose 1,6-bisphosphate + ADP; concentration(ATP) 0.002 M, Km(D-Fructose 6-phosphate) 3.4e-05 ± 0.000114 M
Escherichia coli: 6-phosphofructokinase (EC 2.7.1.11). Source: Reaction path of phosphofructo-1-kinase is altered by mutagenesis and alternative substrates (PMID 11300773).
  ATP + D-Fructose 6-phosphate => D-Fructose 1,6-bisphosphate + ADP; S_half(D-Fructose 6-phosphate) 0.023 M, kcat 14 s^-1, concentration(D-Fructose 6-phosphate) 0 to 0.1 M, concentration(ATP) 0.002 M
  D-Fructose 6-phosphate + ATP => ADP + D-Fructose 1,6-bisphosphate; kcat 0.62 s^-1, concentration(D-Fructose 6-phosphate) 0 to 0.1 M, concentration(ATP) 0.001 M
  ATP + D-Fructose 6-phosphate => ADP + D-Fructose 1,6-bisphosphate; rate law Michaelis-Menten; recombinant; pH 7.2, 30 °C; concentration(D-Fructose 6-phosphate) 0 to 0.0006 M, concentration(ATP) 0.002 M, Km(D-Fructose 6-phosphate) 0.0001 M, kcat 88 s^-1
  ATP + D-Fructose 6-phosphate => D-Fructose 1,6-bisphosphate + ADP; rate law Michaelis-Menten; recombinant; pH 7.2, 30 °C; concentration(D-Fructose 6-phosphate) 0 to 0.0006 M, Km(D-Fructose 6-phosphate) 0.0001 M, kcat 49 s^-1, concentration(ATP) 0.002 M
  ATP + D-Fructose 6-phosphate => D-Fructose 1,6-bisphosphate + ADP; rate law Michaelis-Menten; recombinant; pH 7.2, 30 °C; kcat 49 s^-1, Km(ATP) 0.0001 M, concentration(D-Fructose 6-phosphate) 0.0001 M, concentration(ATP) 0 to 0.008 M
  D-Fructose 6-phosphate + ATP => ADP + D-Fructose 1,6-bisphosphate; kcat 59 s^-1, Km(ATP) 0.00021 M, concentration(ATP) 0 to 0.004 M, concentration(D-Fructose 6-phosphate) 0.001 M
Escherichia coli: 6-phosphofructokinase (EC 2.7.1.11). Source: The mechanism of ATP inhibition of wild type and mutant phosphofructo-1-kinase from Escherichia coli (PMID 1429704).
  D-Fructose 6-phosphate + ATP => D-Fructose 1,6-bisphosphate + ADP; rate law Hill Cooperativity; recombinant; pH 8.5, 30 °C; S_half(D-Fructose 6-phosphate) 9e-05 ± 3.6e-05 M, kcat 110.7 ± 2.6 s^-1, concentration(D-Fructose 6-phosphate) 9e-06 to 0.0009 M, concentration(ATP) 0.001 M, Hill coefficient(D-Fructose 6-phosphate) 2.11 ± 0.11
  ATP + D-Fructose 6-phosphate => D-Fructose 1,6-bisphosphate + ADP; Hill coefficient(D-Fructose 6-phosphate) 1.41 ± 0.22, concentration(D-Fructose 6-phosphate) 0.0056 to 0.56 M, S_half(D-Fructose 6-phosphate) 0.056 ± 0.0202 M, kcat 57.2 ± 7.5 s^-1, concentration(ATP) 0.001 M
  D-Fructose 6-phosphate + ATP => D-Fructose 1,6-bisphosphate + ADP; Hill coefficient(D-Fructose 6-phosphate) 1.29 ± 0.17, S_half(D-Fructose 6-phosphate) 0.0002 ± 2.5e-05 M, concentration(D-Fructose 6-phosphate) 2e-05 to 0.002 M, kcat 0.3 ± 0.02 s^-1, concentration(ATP) 0.001 M
  ATP + D-Fructose 6-phosphate => D-Fructose 1,6-bisphosphate + ADP; rate law Michaelis-Menten; recombinant; pH 8.5, 30 °C; concentration(ATP) 1.1e-05 to 0.0011 M, concentration(D-Fructose 6-phosphate) 0.001 M, Km(ATP) 0.00011 ± 3e-05 M, kcat 110.7 ± 2.6 s^-1
  D-Fructose 6-phosphate + ATP => D-Fructose 1,6-bisphosphate + ADP; kcat 57.2 ± 7.5 s^-1, concentration(D-Fructose 6-phosphate) 0.04 M, concentration(ATP) 5.5e-06 to 0.00055 M, Km(ATP) 5.5e-05 ± 1.8e-05 M
  ATP + D-Fructose 6-phosphate => ADP + D-Fructose 1,6-bisphosphate; kcat 0.3 ± 0.02 s^-1, concentration(ATP) 9.4e-06 to 0.00094 M, Km(ATP) 9.4e-05 ± 1.2e-05 M, concentration(D-Fructose 6-phosphate) 0.001 M
  D-Fructose 6-phosphate + ATP => ADP + D-Fructose 1,6-bisphosphate; activated by GDP; rate law Hill Cooperativity; recombinant; pH 8.5, 30 °C; concentration(D-Fructose 6-phosphate) 4e-05 M, concentration(ATP) 5e-05 M, S_half(GDP) 0.00011 ± 4.8e-05 M, Hill coefficient(GDP) 1.1 ± 0.36, concentration(GDP) 1.1e-05 to 0.0011 M
  D-Fructose 6-phosphate + ATP => D-Fructose 1,6-bisphosphate + ADP; activated by GDP; rate law Hill Cooperativity; recombinant; pH 8.5, 30 °C; concentration(ATP) 0.0001 M, Hill coefficient(GDP) 1.8 ± 0.4, concentration(GDP) 6.9e-05 to 0.0069 M, S_half(GDP) 0.00069 ± 0.00027 M, concentration(D-Fructose 6-phosphate) 4e-05 M
  ATP + D-Fructose 6-phosphate => D-Fructose 1,6-bisphosphate + ADP; activated by GDP; rate law Hill Cooperativity; recombinant; pH 8.5, 30 °C; concentration(ATP) 0.0005 M, Hill coefficient(GDP) 1.4 ± 0.16, concentration(D-Fructose 6-phosphate) 4e-05 M, S_half(GDP) 0.0042 ± 0.00127 M, concentration(GDP) 2.4e-05 to 0.0024 M
  ATP + D-Fructose 6-phosphate => ADP + D-Fructose 1,6-bisphosphate; concentration(D-Fructose 6-phosphate) 0.0001 M, rate const. 10.93 s^-1, concentration(ATP) 0 to 0.001 M
  D-Fructose 6-phosphate + ATP => ADP + D-Fructose 1,6-bisphosphate; concentration(ATP) 0 to 0.001 M, concentration(D-Fructose 6-phosphate) 0.00025 M, rate const. 30.5 s^-1
  D-Fructose 6-phosphate + ATP => ADP + D-Fructose 1,6-bisphosphate; rate const. 0.037 s^-1, concentration(D-Fructose 6-phosphate) 4e-05 M, concentration(ATP) 0 to 0.001 M
  D-Fructose 6-phosphate + ATP => ADP + D-Fructose 1,6-bisphosphate; concentration(D-Fructose 6-phosphate) 0.0002 M, rate const. 0.107 s^-1, concentration(ATP) 0 to 0.001 M